Causal activity model. Organism: Mus musculus.

1. activity of Snhg20 [PMID 31408278]
   part of: macrophage activation (occurs in M1 macrophage) [PMID 31408278]

2. activity of Snhg20 [PMID 31408278]
   part of: gene expression (occurs in M1 macrophage; input Nos2; input Tnf; input Arg1; input Il10) [PMID 31408278]

3. activity of Snhg20 [PMID 31408278]
   part of: cellular response to fatty acid (occurs in M1 macrophage; input Stat1; input Stat6) [PMID 31408278]

4. activity of Snhg20 [PMID 31408278]
   part of: tyrosine phosphorylation of STAT protein (occurs in M1 macrophage; input Stat1; input Stat6) [PMID 31408278]

5. activity of Stat6 [PMID 31408278]
   part of: gene expression (occurs in M1 macrophage; input Arg1; input Il10) [PMID 31408278]
Other statements:
- Arg1
- Il10
- M1 macrophage
- Nos2
- Snhg20
- Tnf
- gene expression
- macrophage activation
- molecular_function

Gene products: Arg1, Il10, Nos2, Snhg20, Stat1, Stat6, Tnf

Model: PMID:31408278 Snhg20 mouse